Pathway figure: General outline of ubiquitination
Paper: The ubiquitin proteasomal system: a potential target for the management of Alzheimer's disease. Kundlik Gadhave, et al. J Cell Mol Med. 2016 Jul;20(7):1392-1407. PMC4929298, F1

Caption: General outline of ubiquitination. Ubiquitination is the covalent attachment of the glycine residue of ubiquitin to the lysine residue of the target protein via an isopeptide bond. This process is mediated by E1, E2 and E3 enzymes. E1 ligases forms thioester bonds with ubiquitin, which is subsequently transferred to E2 ligases through a thioester linkage. E3 ligases are grouped into two types: HECT type and RING‐finger/adaptor type. Only the HECT domain E3 ligase forms a covalent bond with ubiquitin during polyubiquitination of abnormal proteins, whereas the RING‐finger E3 ligases directly transfer ubiquitin from the associated E2 enzyme to the substrate protein. Proteins can be mono‐, multiple‐ or poly‐ubiquitinated. Mono‐ and multiple‐ubiquitinated proteins are degraded by lysosomes (autophagy), whereas the degradation of polyubiquitinated proteins depends on the type of ubiquitin linkage (K48, K63, K6, K11, K27, K29 and K33). K48‐linked polyubiquitinated proteins are generally degraded by the proteasomal pathway. Polyubiquitination via K6 is associated with DNA repair; via K11, with endoplasmic reticulum‐associated protein degradation and cell cycle regulation; via K27, with ubiquitin fusion degradation; via K29, with lysosomal degradation; and via K33, with kinase modification. DUBs remove ubiquitin from the substrate protein, and the monomers are recycled.
